# ABC TRANSPORTER
Organism: Homo sapiens
Source: DGIdb, category

Members (37):
- ABCA1, ABCA10, ABCA12, ABCA13, ABCA2, ABCA3, ABCA4, ABCA5, ABCA6, ABCA7, ABCA8, ABCA9, ABCB1, ABCB4, ABCB5, ABCB7, ABCB9, ABCC1, ABCC10, ABCC11, ABCC12, ABCC2, ABCC3, ABCC4, ABCC5, ABCC6, ABCC8, ABCC9, ABCD1, ABCD2, ABCD3, ABCD4, ABCG2, ABCG5, ABCG8, CFTR, RALBP1